Possible Homo sapiens genes, matched automatically to the figure's text: ESR2, NOS1, CREB1, CREB3, CREB5, CREB3L1, CREB3L2, CREB3L3, CREB3L4, CREM, ATF1, ATF2, BDNF, BDNF-AS, EIF2AK3, NTRK2

Caption: Schematic illustrating the mechanism underlying the effect of 1,3-diCQA in the hippocampal neuron. 1,3-diCQA promotes NO production via upregulating nNOS expression without affecting the ERs. 1,3-diCQA may induce changes in depression-like behaviors through the ERK–CREB–BDNF signaling pathway in the hippocampus. Thus, 1,3-diCQA prevents estrogen-deficiency-induced depressive behavioral modifications through the nNOS-NO/ERK–CREB–BDNF signaling pathway network. nNOS; neuronal nitric oxide synthase, NO; nitric oxide, ERK; extracellular-signal-regulated kinases, CREB; cyclic-AMP response-element-binding protein, TrkB: tropomyosin receptor kinase B, ERβ; estrogen receptor beta, 1,3-diCQA; 1, 3-dicaffeoylquinic acid.
Paper: 1,3-Dicaffeoylquinic Acid as an Active Compound of Arctium lappa Root Extract Ameliorates Depressive-Like Behavior by Regulating Hippocampal Nitric Oxide Synthesis in Ovariectomized Mice. Dong Wook Lim, et al. Antioxidants (Basel). 2021 Aug;10(8):1281. PMC8389256, F8
Pathway figure: 1,3-Dicaffeoylquinic Acid as an Active Compound of Arctium lappa Root Extract Ameliorates Depressive-Like Behavior by Regulating Hippocampal Nitric Oxide Synthesis in Ovariectomized Mice
